Pathway: fatty acid beta-oxidation
Organism: Escherichia coli (strain SE11)

Class: Lipid metabolism

Member: Fatty acid oxidation complex subunit alpha, gene fadB (ECSE_4132), UniProt B6I4I6, EC 4.2.1.17, 5.1.2.3, 5.3.3.8, 1.1.1.35
  a (3S)-3-hydroxyacyl-CoA + NAD(+) = a 3-oxoacyl-CoA + NADH + H(+) [RHEA:22432]
  a (3S)-3-hydroxyacyl-CoA = a (2E)-enoyl-CoA + H2O [RHEA:16105]
  a 4-saturated-(3S)-3-hydroxyacyl-CoA = a (3E)-enoyl-CoA + H2O [RHEA:20724]
  (3S)-3-hydroxybutanoyl-CoA = (3R)-3-hydroxybutanoyl-CoA [RHEA:21760]
  a (3Z)-enoyl-CoA = a 4-saturated (2E)-enoyl-CoA [RHEA:45900]
  a (3E)-enoyl-CoA = a 4-saturated (2E)-enoyl-CoA [RHEA:45228]
  Evidence for the pathway: by sequence model
Member: 3-ketoacyl-CoA thiolase, gene fadI (ECSE_2651), UniProt B6I6Q5, EC 2.3.1.16
  an acyl-CoA + acetyl-CoA = a 3-oxoacyl-CoA + CoA [RHEA:21564]
  Location: Cytoplasm
  Function: Catalyzes the final step of fatty acid oxidation in which acetyl-CoA is released and the CoA ester of a fatty acid two carbons shorter is formed.
  Evidence for the pathway: by sequence model
Member: Fatty acid oxidation complex subunit alpha, gene fadJ (ECSE_2650), UniProt B6I6Q4, EC 4.2.1.17, 5.1.2.3, 1.1.1.35
  a (3S)-3-hydroxyacyl-CoA = a (2E)-enoyl-CoA + H2O [RHEA:16105]
  a 4-saturated-(3S)-3-hydroxyacyl-CoA = a (3E)-enoyl-CoA + H2O [RHEA:20724]
  a (3S)-3-hydroxyacyl-CoA + NAD(+) = a 3-oxoacyl-CoA + NADH + H(+) [RHEA:22432]
  (3S)-3-hydroxybutanoyl-CoA = (3R)-3-hydroxybutanoyl-CoA [RHEA:21760]
  Location: Cytoplasm
  Function: Catalyzes the formation of a hydroxyacyl-CoA by addition of water on enoyl-CoA. Also exhibits 3-hydroxyacyl-CoA epimerase and 3-hydroxyacyl-CoA dehydrogenase activities.
  Evidence for the pathway: by sequence model
